Cellulose (part 6 of 17)
Mus musculus, Comparative Toxicogenomics Database, MeSH D002482

- [perfluorooctane sulfonic acid co-treated with Cellulose] results in decreased expression of FAM214A mRNA (PMID 36331819)
- [perfluorooctane sulfonic acid co-treated with Cellulose] results in increased expression of FAM220A mRNA (PMID 36331819)
- [perfluorooctane sulfonic acid co-treated with Cellulose] results in decreased expression of FAM222A mRNA (PMID 36331819)
- [perfluorooctane sulfonic acid co-treated with Cellulose] results in increased expression of FAM229B mRNA (PMID 36331819)
- [perfluorooctane sulfonic acid co-treated with Cellulose] results in decreased expression of FAM234A mRNA (PMID 36331819)
- [perfluorooctane sulfonic acid co-treated with Cellulose] results in increased expression of FAM241B mRNA (PMID 36331819)
- [perfluorooctane sulfonic acid co-treated with Cellulose] results in decreased expression of FAM25C mRNA (PMID 36331819)
- [perfluorooctane sulfonic acid co-treated with Cellulose] results in increased expression of FAM32A mRNA (PMID 36331819)
- [perfluorooctane sulfonic acid co-treated with Cellulose] results in decreased expression of FAM76A mRNA (PMID 36331819)
- [perfluorooctane sulfonic acid co-treated with Cellulose] results in increased expression of FAM83B mRNA (PMID 36331819)
- [perfluorooctane sulfonic acid co-treated with Cellulose] results in increased expression of FAM83D mRNA (PMID 36331819)
- [perfluorooctane sulfonic acid co-treated with Cellulose] results in increased expression of FAM83F mRNA (PMID 36331819)
- [perfluorooctane sulfonic acid co-treated with Cellulose] results in decreased expression of FAM89A mRNA (PMID 36331819)
- [perfluorooctane sulfonic acid co-treated with Cellulose] results in increased expression of FAM92A mRNA (PMID 36331819)
- [perfluorooctane sulfonic acid co-treated with Cellulose] results in increased expression of FAM98B mRNA (PMID 36331819)
- [perfluorooctane sulfonic acid co-treated with Cellulose] results in decreased expression of FARP1 mRNA (PMID 36331819)
- [perfluorooctane sulfonic acid co-treated with Cellulose] results in decreased expression of FAT1 mRNA (PMID 36331819)
- [perfluorooctane sulfonic acid co-treated with Cellulose] results in increased expression of FAU mRNA (PMID 36331819)
- [perfluorooctane sulfonic acid co-treated with Cellulose] results in increased expression of FBL mRNA (PMID 36331819)
- [perfluorooctane sulfonic acid co-treated with Cellulose] results in increased expression of FBLIM1 mRNA (PMID 36331819)
- [perfluorooctane sulfonic acid co-treated with Cellulose] results in increased expression of FBLN2 mRNA (PMID 36331819)
- [perfluorooctane sulfonic acid co-treated with Cellulose] results in decreased expression of FBP1 mRNA (PMID 36331819)
- [perfluorooctane sulfonic acid co-treated with Cellulose] results in increased expression of FBP2 mRNA (PMID 36331819)
- [perfluorooctane sulfonic acid co-treated with Cellulose] results in decreased expression of FBXL18 mRNA (PMID 36331819)
- [perfluorooctane sulfonic acid co-treated with Cellulose] results in increased expression of FBXL5 mRNA (PMID 36331819)
- [perfluorooctane sulfonic acid co-treated with Cellulose] results in increased expression of FBXL6 mRNA (PMID 36331819)
- [perfluorooctane sulfonic acid co-treated with Cellulose] results in increased expression of FBXO15 mRNA (PMID 36331819)
- [perfluorooctane sulfonic acid co-treated with Cellulose] results in decreased expression of FBXO18 mRNA (PMID 36331819)
- [perfluorooctane sulfonic acid co-treated with Cellulose] results in increased expression of FBXO21 mRNA (PMID 36331819)
- [perfluorooctane sulfonic acid co-treated with Cellulose] results in decreased expression of FBXO31 mRNA (PMID 36331819)
- [perfluorooctane sulfonic acid co-treated with Cellulose] results in decreased expression of FBXO33 mRNA (PMID 36331819)
- [perfluorooctane sulfonic acid co-treated with Cellulose] results in increased expression of FBXO36 mRNA (PMID 36331819)
- [perfluorooctane sulfonic acid co-treated with Cellulose] results in decreased expression of FBXO38 mRNA (PMID 36331819)
- [perfluorooctane sulfonic acid co-treated with Cellulose] results in increased expression of FBXO4 mRNA (PMID 36331819)
- [perfluorooctane sulfonic acid co-treated with Cellulose] results in increased expression of FBXO44 mRNA (PMID 36331819)
- [perfluorooctane sulfonic acid co-treated with Cellulose] results in increased expression of FBXO6 mRNA (PMID 36331819)
- [perfluorooctane sulfonic acid co-treated with Cellulose] results in decreased expression of FBXO9 mRNA (PMID 36331819)
- [perfluorooctane sulfonic acid co-treated with Cellulose] results in increased expression of FBXW9 mRNA (PMID 36331819)
- [perfluorooctane sulfonic acid co-treated with Cellulose] results in increased expression of FCER1G mRNA (PMID 36331819)
- [perfluorooctane sulfonic acid co-treated with Cellulose] results in increased expression of FCF1 mRNA (PMID 36331819)
- [perfluorooctane sulfonic acid co-treated with Cellulose] results in increased expression of FCGR4 mRNA (PMID 36331819)
- [perfluorooctane sulfonic acid co-treated with Cellulose] results in decreased expression of FCGRT mRNA (PMID 36331819)
- [perfluorooctane sulfonic acid co-treated with Cellulose] results in decreased expression of FCHSD2 mRNA (PMID 36331819)
- [perfluorooctane sulfonic acid co-treated with Cellulose] results in increased expression of FDX1 mRNA (PMID 36331819)
- [perfluorooctane sulfonic acid co-treated with Cellulose] results in increased expression of FDXR mRNA (PMID 36331819)
- [perfluorooctane sulfonic acid co-treated with Cellulose] results in increased expression of FERMT1 mRNA (PMID 36331819)
- [perfluorooctane sulfonic acid co-treated with Cellulose] results in decreased expression of FERMT2 mRNA (PMID 36331819)
- [perfluorooctane sulfonic acid co-treated with Cellulose] results in increased expression of FEZ2 mRNA (PMID 36331819)
- [perfluorooctane sulfonic acid co-treated with Cellulose] results in decreased expression of FGA mRNA (PMID 36331819)
- [perfluorooctane sulfonic acid co-treated with Cellulose] results in decreased expression of FGB mRNA (PMID 36331819)
- [perfluorooctane sulfonic acid co-treated with Cellulose] results in increased expression of FGD1 mRNA (PMID 36331819)
- [perfluorooctane sulfonic acid co-treated with Cellulose] results in decreased expression of FGD6 mRNA (PMID 36331819)
- [perfluorooctane sulfonic acid co-treated with Cellulose] results in decreased expression of FGF1 mRNA (PMID 36331819)
- [perfluorooctane sulfonic acid co-treated with Cellulose] results in decreased expression of FGF21 mRNA (PMID 36331819)
- [perfluorooctane sulfonic acid co-treated with Cellulose] results in decreased expression of FGFR4 mRNA (PMID 36331819)
- [perfluorooctane sulfonic acid co-treated with Cellulose] results in decreased expression of FGG mRNA (PMID 36331819)
- [perfluorooctane sulfonic acid co-treated with Cellulose] results in decreased expression of FGL1 mRNA (PMID 36331819)
- [perfluorooctane sulfonic acid co-treated with Cellulose] results in increased expression of FGL2 mRNA (PMID 36331819)
- [perfluorooctane sulfonic acid co-treated with Cellulose] results in decreased expression of FH1 mRNA (PMID 36331819)
- [perfluorooctane sulfonic acid co-treated with Cellulose] results in increased expression of FHDC1 mRNA (PMID 36331819)
- [perfluorooctane sulfonic acid co-treated with Cellulose] results in decreased expression of FHIP2A mRNA (PMID 36331819)
- [perfluorooctane sulfonic acid co-treated with Cellulose] results in increased expression of FHIT mRNA (PMID 36331819)
- [perfluorooctane sulfonic acid co-treated with Cellulose] results in increased expression of FHL2 mRNA (PMID 36331819)
- [perfluorooctane sulfonic acid co-treated with Cellulose] results in decreased expression of FIGNL2 mRNA (PMID 36331819)
- [perfluorooctane sulfonic acid co-treated with Cellulose] results in increased expression of FILIP1L mRNA (PMID 36331819)
- [perfluorooctane sulfonic acid co-treated with Cellulose] results in increased expression of FITM1 mRNA (PMID 36331819)
- [perfluorooctane sulfonic acid co-treated with Cellulose] results in decreased expression of FITM2 mRNA (PMID 36331819)
- [perfluorooctane sulfonic acid co-treated with Cellulose] results in increased expression of FKBP10 mRNA (PMID 36331819)
- [perfluorooctane sulfonic acid co-treated with Cellulose] results in increased expression of FKBP1A mRNA (PMID 36331819)
- [perfluorooctane sulfonic acid co-treated with Cellulose] results in decreased expression of FKTN mRNA (PMID 36331819)
- [perfluorooctane sulfonic acid co-treated with Cellulose] results in increased expression of FLACC1 mRNA (PMID 36331819)
- [perfluorooctane sulfonic acid co-treated with Cellulose] results in increased expression of FLOT1 mRNA (PMID 36331819)
- [perfluorooctane sulfonic acid co-treated with Cellulose] results in decreased expression of FLOT2 mRNA (PMID 36331819)
- [perfluorooctane sulfonic acid co-treated with Cellulose] results in increased expression of FLVCR2 mRNA (PMID 36331819)
- [perfluorooctane sulfonic acid co-treated with Cellulose] results in increased expression of FMNL2 mRNA (PMID 36331819)
- [perfluorooctane sulfonic acid co-treated with Cellulose] results in increased expression of FMNL3 mRNA (PMID 36331819)
- [perfluorooctane sulfonic acid co-treated with Cellulose] results in increased expression of FMO5 mRNA (PMID 36331819)
- [perfluorooctane sulfonic acid co-treated with Cellulose] results in decreased expression of FN1 mRNA (PMID 36331819)
- [perfluorooctane sulfonic acid co-treated with Cellulose] results in decreased expression of FNDC4 mRNA (PMID 36331819)
- [perfluorooctane sulfonic acid co-treated with Cellulose] results in increased expression of FNIP2 mRNA (PMID 36331819)
- [perfluorooctane sulfonic acid co-treated with Cellulose] results in decreased expression of FNTA mRNA (PMID 36331819)
- [perfluorooctane sulfonic acid co-treated with Cellulose] results in increased expression of FOSL1 mRNA (PMID 36331819)
- [perfluorooctane sulfonic acid co-treated with Cellulose] results in decreased expression of FOXA2 mRNA (PMID 36331819)
- [perfluorooctane sulfonic acid co-treated with Cellulose] results in decreased expression of FOXA3 mRNA (PMID 36331819)
- [perfluorooctane sulfonic acid co-treated with Cellulose] results in decreased expression of FOXO1 mRNA (PMID 36331819)
- [perfluorooctane sulfonic acid co-treated with Cellulose] results in decreased expression of FOXO4 mRNA (PMID 36331819)
- [perfluorooctane sulfonic acid co-treated with Cellulose] results in decreased expression of FOXQ1 mRNA (PMID 36331819)
- [perfluorooctane sulfonic acid co-treated with Cellulose] results in decreased expression of FPGS mRNA (PMID 36331819)
- [perfluorooctane sulfonic acid co-treated with Cellulose] results in increased expression of FPR2 mRNA (PMID 36331819)
- [perfluorooctane sulfonic acid co-treated with Cellulose] results in decreased expression of FRAT1 mRNA (PMID 36331819)
- [perfluorooctane sulfonic acid co-treated with Cellulose] results in decreased expression of FRAT2 mRNA (PMID 36331819)
- [perfluorooctane sulfonic acid co-treated with Cellulose] results in decreased expression of FRS2 mRNA (PMID 36331819)
- [perfluorooctane sulfonic acid co-treated with Cellulose] results in increased expression of FSCN1 mRNA (PMID 36331819)
- [perfluorooctane sulfonic acid co-treated with Cellulose] results in increased expression of FSTL1 mRNA (PMID 36331819)
- [perfluorooctane sulfonic acid co-treated with Cellulose] results in increased expression of FTH1 mRNA (PMID 36331819)
- [perfluorooctane sulfonic acid co-treated with Cellulose] results in increased expression of FTL1 mRNA (PMID 36331819)
- [perfluorooctane sulfonic acid co-treated with Cellulose] results in increased expression of FTL1-PS1 mRNA (PMID 36331819)
- [perfluorooctane sulfonic acid co-treated with Cellulose] results in decreased expression of FUCA1 mRNA (PMID 36331819)
- [perfluorooctane sulfonic acid co-treated with Cellulose] results in increased expression of FUNDC2 mRNA (PMID 36331819)
- [perfluorooctane sulfonic acid co-treated with Cellulose] results in increased expression of FUT8 mRNA (PMID 36331819)
- [perfluorooctane sulfonic acid co-treated with Cellulose] results in decreased expression of FUZ mRNA (PMID 36331819)
- [perfluorooctane sulfonic acid co-treated with Cellulose] results in increased expression of FYB2 mRNA (PMID 36331819)
- [perfluorooctane sulfonic acid co-treated with Cellulose] results in decreased expression of FZD5 mRNA (PMID 36331819)
- [perfluorooctane sulfonic acid co-treated with Cellulose] results in decreased expression of FZD7 mRNA (PMID 36331819)
- [perfluorooctane sulfonic acid co-treated with Cellulose] results in decreased expression of FZD8 mRNA (PMID 36331819)
- [perfluorooctane sulfonic acid co-treated with Cellulose] results in decreased expression of G0S2 mRNA (PMID 36331819)
- [perfluorooctane sulfonic acid co-treated with Cellulose] results in decreased expression of G2E3 mRNA (PMID 36331819)
- [perfluorooctane sulfonic acid co-treated with Cellulose] results in decreased expression of G6PC1 mRNA (PMID 36331819)
- [perfluorooctane sulfonic acid co-treated with Cellulose] results in increased expression of G6PC3 mRNA (PMID 36331819)
- [perfluorooctane sulfonic acid co-treated with Cellulose] results in increased expression of GABARAPL1 mRNA (PMID 36331819)
- [perfluorooctane sulfonic acid co-treated with Cellulose] results in decreased expression of GABPB2 mRNA (PMID 36331819)
- [perfluorooctane sulfonic acid co-treated with Cellulose] results in decreased expression of GABRB3 mRNA (PMID 36331819)
- [perfluorooctane sulfonic acid co-treated with Cellulose] results in increased expression of GADD45A mRNA (PMID 36331819)
- [perfluorooctane sulfonic acid co-treated with Cellulose] results in increased expression of GADD45B mRNA (PMID 36331819)
- [perfluorooctane sulfonic acid co-treated with Cellulose] results in decreased expression of GADD45G mRNA (PMID 36331819)
- [perfluorooctane sulfonic acid co-treated with Cellulose] results in increased expression of GAL3ST1 mRNA (PMID 36331819)
- [perfluorooctane sulfonic acid co-treated with Cellulose] results in increased expression of GALK1 mRNA (PMID 36331819)
- [perfluorooctane sulfonic acid co-treated with Cellulose] results in increased expression of GALNS mRNA (PMID 36331819)
- [perfluorooctane sulfonic acid co-treated with Cellulose] results in increased expression of GALNT15 mRNA (PMID 36331819)
- [perfluorooctane sulfonic acid co-treated with Cellulose] results in decreased expression of GALNT2 mRNA (PMID 36331819)
- [perfluorooctane sulfonic acid co-treated with Cellulose] results in decreased expression of GALNT4 mRNA (PMID 36331819)
- [perfluorooctane sulfonic acid co-treated with Cellulose] results in decreased expression of GANAB mRNA (PMID 36331819)
- [perfluorooctane sulfonic acid co-treated with Cellulose] results in increased expression of GAPDH mRNA (PMID 36331819)
- [perfluorooctane sulfonic acid co-treated with Cellulose] results in decreased expression of GAPDHS mRNA (PMID 36331819)
- [perfluorooctane sulfonic acid co-treated with Cellulose] results in decreased expression of GAPVD1 mRNA (PMID 36331819)
- [perfluorooctane sulfonic acid co-treated with Cellulose] results in decreased expression of GAREM1 mRNA (PMID 36331819)
- [perfluorooctane sulfonic acid co-treated with Cellulose] results in increased expression of GARS1 mRNA (PMID 36331819)
- [perfluorooctane sulfonic acid co-treated with Cellulose] results in increased expression of GAS2L3 mRNA (PMID 36331819)
- [perfluorooctane sulfonic acid co-treated with Cellulose] results in increased expression of GAS5 mRNA (PMID 36331819)
- [perfluorooctane sulfonic acid co-treated with Cellulose] results in increased expression of GAS7 mRNA (PMID 36331819)
- [perfluorooctane sulfonic acid co-treated with Cellulose] results in decreased expression of GATAD1 mRNA (PMID 36331819)
- [perfluorooctane sulfonic acid co-treated with Cellulose] results in increased expression of GATB mRNA (PMID 36331819)
- [perfluorooctane sulfonic acid co-treated with Cellulose] results in decreased expression of GBA2 mRNA (PMID 36331819)
- [perfluorooctane sulfonic acid co-treated with Cellulose] results in increased expression of GBE1 mRNA (PMID 36331819)
- [perfluorooctane sulfonic acid co-treated with Cellulose] results in decreased expression of GBF1 mRNA (PMID 36331819)
- [perfluorooctane sulfonic acid co-treated with Cellulose] results in decreased expression of GCGR mRNA (PMID 36331819)
- [perfluorooctane sulfonic acid co-treated with Cellulose] results in increased expression of GCH1 mRNA (PMID 36331819)
- [perfluorooctane sulfonic acid co-treated with Cellulose] results in increased expression of GCLC mRNA (PMID 36331819)
- [perfluorooctane sulfonic acid co-treated with Cellulose] results in decreased expression of GCN1L1 mRNA (PMID 36331819)
- [perfluorooctane sulfonic acid co-treated with Cellulose] results in decreased expression of GCNT4 mRNA (PMID 36331819)
- [perfluorooctane sulfonic acid co-treated with Cellulose] results in decreased expression of GDE1 mRNA (PMID 36331819)
- [perfluorooctane sulfonic acid co-treated with Cellulose] results in increased expression of GDF15 mRNA (PMID 36331819)
- [perfluorooctane sulfonic acid co-treated with Cellulose] results in increased expression of GET3 mRNA (PMID 36331819)
- [perfluorooctane sulfonic acid co-treated with Cellulose] results in increased expression of GET4 mRNA (PMID 36331819)
- [perfluorooctane sulfonic acid co-treated with Cellulose] results in decreased expression of GFOD2 mRNA (PMID 36331819)
- [perfluorooctane sulfonic acid co-treated with Cellulose] results in decreased expression of GFRA1 mRNA (PMID 36331819)
- [perfluorooctane sulfonic acid co-treated with Cellulose] results in increased expression of GFRA2 mRNA (PMID 36331819)
- [perfluorooctane sulfonic acid co-treated with Cellulose] results in decreased expression of GGACT mRNA (PMID 36331819)
- [perfluorooctane sulfonic acid co-treated with Cellulose] results in increased expression of GGCT mRNA (PMID 36331819)
- [perfluorooctane sulfonic acid co-treated with Cellulose] results in increased expression of GGCX mRNA (PMID 36331819)
- [perfluorooctane sulfonic acid co-treated with Cellulose] results in increased expression of GGT1 mRNA (PMID 36331819)
- [perfluorooctane sulfonic acid co-treated with Cellulose] results in increased expression of GGT6 mRNA (PMID 36331819)
- [perfluorooctane sulfonic acid co-treated with Cellulose] results in increased expression of GHDC mRNA (PMID 36331819)
- [perfluorooctane sulfonic acid co-treated with Cellulose] results in increased expression of GHITM mRNA (PMID 36331819)
- [perfluorooctane sulfonic acid co-treated with Cellulose] results in decreased expression of GHR mRNA (PMID 36331819)
- [perfluorooctane sulfonic acid co-treated with Cellulose] results in decreased expression of GIGYF1 mRNA (PMID 36331819)
- [perfluorooctane sulfonic acid co-treated with Cellulose] results in decreased expression of GIMAP9 mRNA (PMID 36331819)
- [perfluorooctane sulfonic acid co-treated with Cellulose] results in increased expression of GINM1 mRNA (PMID 36331819)
- [perfluorooctane sulfonic acid co-treated with Cellulose] results in increased expression of GINS2 mRNA (PMID 36331819)
- [perfluorooctane sulfonic acid co-treated with Cellulose] results in increased expression of GINS3 mRNA (PMID 36331819)
- [perfluorooctane sulfonic acid co-treated with Cellulose] results in increased expression of GIPC1 mRNA (PMID 36331819)
- [perfluorooctane sulfonic acid co-treated with Cellulose] results in increased expression of GIPC2 mRNA (PMID 36331819)
- [perfluorooctane sulfonic acid co-treated with Cellulose] results in decreased expression of GJC3 mRNA (PMID 36331819)
- [perfluorooctane sulfonic acid co-treated with Cellulose] results in decreased expression of GK mRNA (PMID 36331819)
- [perfluorooctane sulfonic acid co-treated with Cellulose] results in decreased expression of GLCCI1 mRNA (PMID 36331819)
- [perfluorooctane sulfonic acid co-treated with Cellulose] results in decreased expression of GLCE mRNA (PMID 36331819)
- [perfluorooctane sulfonic acid co-treated with Cellulose] results in decreased expression of GLOD5 mRNA (PMID 36331819)
- [perfluorooctane sulfonic acid co-treated with Cellulose] results in decreased expression of GLP2R mRNA (PMID 36331819)
- [perfluorooctane sulfonic acid co-treated with Cellulose] results in increased expression of GLRX mRNA (PMID 36331819)
- [perfluorooctane sulfonic acid co-treated with Cellulose] results in increased expression of GLRX3 mRNA (PMID 36331819)
- [perfluorooctane sulfonic acid co-treated with Cellulose] results in increased expression of GLRX5 mRNA (PMID 36331819)
- [perfluorooctane sulfonic acid co-treated with Cellulose] results in decreased expression of GLS2 mRNA (PMID 36331819)
- [perfluorooctane sulfonic acid co-treated with Cellulose] results in decreased expression of GLT28D2 mRNA (PMID 36331819)
- [perfluorooctane sulfonic acid co-treated with Cellulose] results in increased expression of GLTP mRNA (PMID 36331819)
- [perfluorooctane sulfonic acid co-treated with Cellulose] results in decreased expression of GLUD1 mRNA (PMID 36331819)
- [perfluorooctane sulfonic acid co-treated with Cellulose] results in decreased expression of GLUL mRNA (PMID 36331819)
- [perfluorooctane sulfonic acid co-treated with Cellulose] results in decreased expression of GLYCTK mRNA (PMID 36331819)
- [perfluorooctane sulfonic acid co-treated with Cellulose] results in decreased expression of GLYR1 mRNA (PMID 36331819)
- [perfluorooctane sulfonic acid co-treated with Cellulose] results in increased expression of GMFB mRNA (PMID 36331819)
- [perfluorooctane sulfonic acid co-treated with Cellulose] results in increased expression of GMNN mRNA (PMID 36331819)
- [perfluorooctane sulfonic acid co-treated with Cellulose] results in increased expression of GNAI2 mRNA (PMID 36331819)
- [perfluorooctane sulfonic acid co-treated with Cellulose] results in decreased expression of GNAL mRNA (PMID 36331819)
- [perfluorooctane sulfonic acid co-treated with Cellulose] results in increased expression of GNAS mRNA (PMID 36331819)
- [perfluorooctane sulfonic acid co-treated with Cellulose] results in decreased expression of GNAT1 mRNA (PMID 36331819)
- [perfluorooctane sulfonic acid co-treated with Cellulose] results in increased expression of GNB1 mRNA (PMID 36331819)
- [perfluorooctane sulfonic acid co-treated with Cellulose] results in increased expression of GNG12 mRNA (PMID 36331819)
- [perfluorooctane sulfonic acid co-treated with Cellulose] results in increased expression of GNG5 mRNA (PMID 36331819)
- [perfluorooctane sulfonic acid co-treated with Cellulose] results in increased expression of GNL2 mRNA (PMID 36331819)
- [perfluorooctane sulfonic acid co-treated with Cellulose] results in increased expression of GNL3 mRNA (PMID 36331819)
- [perfluorooctane sulfonic acid co-treated with Cellulose] results in decreased expression of GNMT mRNA (PMID 36331819)
- [perfluorooctane sulfonic acid co-treated with Cellulose] results in increased expression of GNPDA1 mRNA (PMID 36331819)
- [perfluorooctane sulfonic acid co-treated with Cellulose] results in decreased expression of GNS mRNA (PMID 36331819)
- [perfluorooctane sulfonic acid co-treated with Cellulose] results in decreased expression of GOLGA2 mRNA (PMID 36331819)
- [perfluorooctane sulfonic acid co-treated with Cellulose] results in decreased expression of GOLGA4 mRNA (PMID 36331819)
- [perfluorooctane sulfonic acid co-treated with Cellulose] results in increased expression of GOLIM4 mRNA (PMID 36331819)
- [perfluorooctane sulfonic acid co-treated with Cellulose] results in decreased expression of GOLT1A mRNA (PMID 36331819)
- [perfluorooctane sulfonic acid co-treated with Cellulose] results in decreased expression of GOPC mRNA (PMID 36331819)
- [perfluorooctane sulfonic acid co-treated with Cellulose] results in increased expression of GORASP1 mRNA (PMID 36331819)
- [perfluorooctane sulfonic acid co-treated with Cellulose] results in decreased expression of GOT1 mRNA (PMID 36331819)
- [perfluorooctane sulfonic acid co-treated with Cellulose] results in decreased expression of GPAA1 mRNA (PMID 36331819)
- [perfluorooctane sulfonic acid co-treated with Cellulose] results in decreased expression of GPAM mRNA (PMID 36331819)
- [perfluorooctane sulfonic acid co-treated with Cellulose] results in increased expression of GPAT3 mRNA (PMID 36331819)
- [perfluorooctane sulfonic acid co-treated with Cellulose] results in decreased expression of GPAT4 mRNA (PMID 36331819)
- [perfluorooctane sulfonic acid co-treated with Cellulose] results in increased expression of GPATCH1 mRNA (PMID 36331819)
- [perfluorooctane sulfonic acid co-treated with Cellulose] results in decreased expression of GPATCH2L mRNA (PMID 36331819)
- [perfluorooctane sulfonic acid co-treated with Cellulose] results in increased expression of GPATCH4 mRNA (PMID 36331819)
- [perfluorooctane sulfonic acid co-treated with Cellulose] results in decreased expression of GPC1 mRNA (PMID 36331819)
- [perfluorooctane sulfonic acid co-treated with Cellulose] results in decreased expression of GPC4 mRNA (PMID 36331819)
- [perfluorooctane sulfonic acid co-treated with Cellulose] results in increased expression of GPC6 mRNA (PMID 36331819)
- [perfluorooctane sulfonic acid co-treated with Cellulose] results in decreased expression of GPD1 mRNA (PMID 36331819)
- [perfluorooctane sulfonic acid co-treated with Cellulose] results in decreased expression of GPD2 mRNA (PMID 36331819)
- [perfluorooctane sulfonic acid co-treated with Cellulose] results in increased expression of GPI1 mRNA (PMID 36331819)
- [perfluorooctane sulfonic acid co-treated with Cellulose] results in increased expression of GPIHBP1 mRNA (PMID 36331819)
- [perfluorooctane sulfonic acid co-treated with Cellulose] results in decreased expression of GPKOW mRNA (PMID 36331819)
- [perfluorooctane sulfonic acid co-treated with Cellulose] results in decreased expression of GPLD1 mRNA (PMID 36331819)
- [perfluorooctane sulfonic acid co-treated with Cellulose] results in increased expression of GPNMB mRNA (PMID 36331819)
- [perfluorooctane sulfonic acid co-treated with Cellulose] results in decreased expression of GPR137 mRNA (PMID 36331819)
- [perfluorooctane sulfonic acid co-treated with Cellulose] results in decreased expression of GPR146 mRNA (PMID 36331819)
- [perfluorooctane sulfonic acid co-treated with Cellulose] results in increased expression of GPR155 mRNA (PMID 36331819)
- [perfluorooctane sulfonic acid co-treated with Cellulose] results in decreased expression of GPR162 mRNA (PMID 36331819)
- [perfluorooctane sulfonic acid co-treated with Cellulose] results in increased expression of GPR171 mRNA (PMID 36331819)
- [perfluorooctane sulfonic acid co-treated with Cellulose] results in decreased expression of GPR180 mRNA (PMID 36331819)
- [perfluorooctane sulfonic acid co-treated with Cellulose] results in increased expression of GPR182 mRNA (PMID 36331819)
- [perfluorooctane sulfonic acid co-treated with Cellulose] results in increased expression of GPR55 mRNA (PMID 36331819)
- [perfluorooctane sulfonic acid co-treated with Cellulose] results in increased expression of GPR89 mRNA (PMID 36331819)
- [perfluorooctane sulfonic acid co-treated with Cellulose] results in increased expression of GPRC5A mRNA (PMID 36331819)
- [perfluorooctane sulfonic acid co-treated with Cellulose] results in increased expression of GPT mRNA (PMID 36331819)
- [perfluorooctane sulfonic acid co-treated with Cellulose] results in increased expression of GPX2 mRNA (PMID 36331819)
- [perfluorooctane sulfonic acid co-treated with Cellulose] results in increased expression of GPX3 mRNA (PMID 36331819)
- [perfluorooctane sulfonic acid co-treated with Cellulose] results in increased expression of GPX4 mRNA (PMID 36331819)
- [perfluorooctane sulfonic acid co-treated with Cellulose] results in increased expression of GPX4-PS2 mRNA (PMID 36331819)
- [perfluorooctane sulfonic acid co-treated with Cellulose] results in decreased expression of GPX6 mRNA (PMID 36331819)
- [perfluorooctane sulfonic acid co-treated with Cellulose] results in increased expression of GPX7 mRNA (PMID 36331819)
- [perfluorooctane sulfonic acid co-treated with Cellulose] results in increased expression of GPX8 mRNA (PMID 36331819)
- [perfluorooctane sulfonic acid co-treated with Cellulose] results in decreased expression of GRAMD3 mRNA (PMID 36331819)
- [perfluorooctane sulfonic acid co-treated with Cellulose] results in decreased expression of GRB14 mRNA (PMID 36331819)
- [perfluorooctane sulfonic acid co-treated with Cellulose] results in decreased expression of GRB7 mRNA (PMID 36331819)
